One subsystem of OptFlux repository model iCyc792, a genome-scale metabolic model of an organism that the file does not name: 15 reactions and 20 genes.
The model file names no subsystems; reactions are grouped by the subsystem or pathway that their identifiers have in BiGG, VMH, KEGG or MetaCyc, so a group may be only a fragment of its pathway.

1. D-Ribulose 1,5-bisphosphate carboxy-lyase (dimerizing), EC 4.1.1.39
   D-Ribulose 1,5-bisphosphate + O2 => 2 H+ + 3-Phosphoglycerate + 2-Phosphoglycolate  (carboxysome)
   Genes: (PCC7424_1367) and (PCC7424_1365)

2. 10-Formyltetrahydrofolate amidohydrolase, EC 3.5.1.10
   H2O + 10-Formyltetrahydrofolate => H+ + Formate + Tetrahydrofolate  (cytosol)
   Genes: PCC7424_0012

3. Formate:NAD+ oxidoreductase, EC 1.2.1.2
   NAD + Formate => NADH + CO2  (cytosol)
   Genes: PCC7424_3368

4. glycine synthase, EC 2.1.2.10
   NAD + Tetrahydrofolate + Glycine => NH3 + NADH + CO2 + 5-10-Methylenetetrahydrofolate  (cytosol)
   Genes: PCC7424_1156 and PCC7424_4759 and PCC7424_0247 and (PCC7424_1989 or PCC7424_1647)

5. 4-Hydroxy-2-oxoglutarate glyoxylate-lyase, EC 4.1.3.16
   4-Hydroxy-2-oxoglutarate <=> Pyruvate + Glyoxalate  (cytosol)
   Genes: PCC7424_1658

6. Isocitrate glyoxylate-lyase, EC 4.1.3.1
   Isocitrate <=> Succinate + Glyoxalate  (cytosol)
   Genes: PCC7424_4054

7. glycolaldehyde:NAD+ oxidoreductase, EC 1.2.1.21
   H2O + NAD + Glycolaldehyde => NADH + 2 H+ + Glycolate  (cytosol)
   Genes: PCC7424_3759

8. (S)-2-Hydroxy-acid:oxygen 2-oxidoreductase, EC 1.1.3.15
   O2 + Glycolate => H2O2 + Glyoxalate  (cytosol)
   Genes: PCC7424_5351 and PCC7424_5350 and PCC7424_3186

9. Glycolate:NAD+ oxidoreductase, EC 1.1.3.15
   NAD + Glycolate => NADH + H+ + Glyoxalate  (cytosol)
   Genes: PCC7424_5351 and PCC7424_5350 and PCC7424_3186

10. 2-Phosphoglycolate phosphohydrolase, EC 3.1.3.18
   H2O + 2-Phosphoglycolate => H+ + Phosphate + Glycolate  (cytosol)
   Genes: PCC7424_4032

11. (R)-Glycerate:NAD+ oxidoreductase, EC 1.1.1.60
   NADH + H+ + Tartronate semialdehyde => NAD + Glycerate  (cytosol)
   Genes: PCC7424_1570

12. (R)-Glycerate:NADP+ oxidoreductase, EC 1.1.1.60
   H+ + NADPH + Tartronate semialdehyde => NADP + Glycerate  (cytosol)
   Genes: PCC7424_1570

13. L-Glutamate:ferredoxin oxidoreductase (transaminating), EC 1.4.7.1
   2-Oxoglutarate + 2 H+ + L-Glutamine + 2 Reduced ferredoxin => 2 L-Glutamate + 2 Oxidized ferredoxin  (cytosol)
   Genes: PCC7424_1468

14. hydrogen-peroxide:hydrogen-peroxide oxidoreductase, EC 1.11.1.6
   2 H2O2 => 2 H2O + O2  (cytosol)
   Genes: PCC7424_2836

15. (R)-3-Hydroxybutanoyl-CoA:NADP+ oxidoreductase, EC 1.1.1.36
   NADP + (R)-3-Hydroxybutanoyl-CoA <=> H+ + NADPH + Acetoacetyl-CoA  (cytosol)
   Genes: PCC7424_0495

Subsystem: Glyoxylate and dicarboxylate metabolism